Equation: L-ascorbate + H2O2 = L-dehydroascorbate + 2 H2O
Left side:
- L-ascorbate: CHEBI:38290; formula C6H7O6, charge -1; SMILES O=C1O[C@H]([C@@H](O)CO)C([O-])=C1O
- H2O2 [hydrogen peroxide]: CHEBI:16240; formula H2O2, charge 0; SMILES OO
Right side:
- L-dehydroascorbate: CHEBI:58539; formula C6H5O6, charge -1; SMILES O=C1O[C-]([C@@H](O)CO)C(=O)C1=O
- 2 x H2O [water]: CHEBI:15377; formula H2O, charge 0; SMILES O
Reaction SMILES (left to right): [H][C@]1([C@@H](O)CO)OC(=O)C(O)=C1[O-].[H]OO[H]>>O=C1O[C-]([C@@H](O)CO)C(=O)C1=O.[H]O[H].[H]O[H]
Status: approved, chemically balanced.

Enzymes curated in Swiss-Prot (20 proteins, 6 organisms):
- Oryza sativa subsp. japonica (Rice): APX5 (P0C0L0; curator inference); APX6 (P0C0L1; curator inference); APX3 (Q0JEQ2; curator inference); APX1 (Q10N21; experimental; PMID:15685422); APX8 (Q69SV0; curator inference); APX4 (Q6ZJJ1; curator inference); APX7 (Q7XJ02; curator inference); APX2 (Q9FE01; experimental; PMID:15685422)
- Arabidopsis thaliana (Mouse-ear cress): APX1 (Q05431; curator inference; PMID:15608336); APX2 (Q1PER6; physiological direction left-to-right; curator inference; PMID:12609042); APX3 (Q42564); APXS (Q42592); APXT (Q42593); APX5 (Q7XZP5); APX6 (Q8GY91)
- Hydra viridissima (Green hydra) (Chlorohydra viridissima): APX1 (Q539E5)
- Oryza sativa subsp. indica (Rice): APX1 (A2XFC7); APX3 (Q01MI9)
- Pisum sativum (Garden pea) (Lathyrus oleraceus): APX1 (P48534)
- Pseudotsuga menziesii (Douglas-fir) (Abies menziesii): (P85940)

Literature: PMID:6772104, PMID:15236572, PMID:16784232, PMID:6768357, PMID:7703247

Enzyme classification: EC 1.11.1.11, L-ascorbate peroxidase
Gene Ontology function: GO:0016688 L-ascorbate peroxidase activity
Cross-references: EcoCyc RXN-12440; MetaCyc RXN-12440; KEGG R00644
Comment: Multi-step reaction: RHEA:30263 and RHEA:30267
Rhea entry RHEA:22996.
